Relations of Homo sapiens PTPN18 in Comparative Toxicogenomics Database, through Pathway Commons
Gene-to-gene relations here were derived automatically, often by joining two papers through a shared chemical. They need not mean that one gene acts on the other.

PTPN18 has its expression controlled by INS [PMID 28628672].
PTPN18 is affected by 17beta-estradiol [PMID 21185374]; 3-isobutyl-1-methyl-7H-xanthine [PMID 28628672]; CGP 52608 [PMID 28238834]; N(alpha)-methyl-L-tryptophan [PMID 31054353]; Selenium [PMID 19244175]; acrylamide [PMID 32763439]; aflatoxin B1 [PMID 20106945]; all-trans-retinoic acid [PMID 23724009]; benzo[a]pyrene [PMID 20106945, 21569818, 27901495]; bisphenol F [PMID 28628672]; caffeine [PMID 35688186]; cobalt dichloride [PMID 19376846]; cyclosporin A [PMID 25562108]; dexamethasone [PMID 28628672]; dicrotophos [PMID 28302478]; disodium selenite [PMID 18175754]; doxorubicin [PMID 29803840]; fonofos [PMID 22847954]; gold molecular entity [PMID 34973136]; indometacin [PMID 28628672]; leflunomide [PMID 28988120]; methotrexate [PMID 24449571]; nickel sulfate [PMID 22714537]; parathion [PMID 22847954]; silicon dioxide [PMID 25351596].
PTPN18 is affected by sunitinib [PMID 31533062]; terbufos [PMID 22847954]; valproic acid [PMID 29154799].
PTPN18 is in a complex with RORA.